Curated model of A. baumannii ATCC 19606 (BioModels MODEL2406250008): GABA Transport
Organism: Acinetobacter baumannii ATCC 19606 = CIP 70.34 = JCM 6841
1 reaction and 15 genes.

1. 4-Aminobutanoate:proton symporter (R983)
   External 4-Aminobutanoate [extracellular] + External H+ [extracellular] -> 4-Aminobutanoate [cytoplasm] + H+ [cytoplasm]
   Genes: PROKKA_01693 or PROKKA_01362 or PROKKA_02122 or PROKKA_01967 or PROKKA_01103 or PROKKA_01434 or PROKKA_03317 or PROKKA_01508 or PROKKA_01830 or PROKKA_01307 or PROKKA_01004 or PROKKA_01299 or PROKKA_02392 or PROKKA_02670 or PROKKA_03306